Protein: Sh2b3 (SH2B adaptor protein 3)
Species: Mus musculus
Database: PhosphoSitePlus regulatory sites
Protein type: Adaptor/scaffold
UniProt: O09039

Modified sites with a known effect (1):
- Y536 phosphorylation: LRAIDNQyTPLSQLC | function: activity, induced; molecular association, regulation | process: cell motility, altered; cell growth, altered | protein binding: LNK (induced) | PMID 18753636
